SLU7: innate immunity interactions
Curated in InnateDB. Organism: Homo sapiens.

- LYL1 interacts with SLU7 (physical association; SLU7 dna). chromatin immunoprecipitation array, lymphocyte, chronic myeloid leukemia cell line, PMID 18160048
- SLU7 interacts with CREB1 (physical association; SLU7 dna). chromatin immunoprecipitation array, lymphocyte, chronic myeloid leukemia cell line, PMID 18160048